A drug

Properties
Formula: C11H18N2O3
Exact mass: 226.1317
Mol weight: 226.27

Efficacy
Sedative-hypnotic

Pathways of the targets
Neuroactive ligand-receptor interaction (hsa04080)
GABAergic synapse (hsa04727)

Interactions
CYP induction: CYP3A

Class
Neuropsychiatric agent
DG01837  Barbiturate sedative-hypnotics
DG01567  GABA-A receptor agonist
Metabolizing enzyme inducer
DG02853  CYP3A/CYP3A4 inducer

This drug is Amobarbital (JP18/INN).
KEGG drug D00555
Also called: Isomytal (TN)

Classification
Anatomical Therapeutic Chemical (ATC) classification > N NERVOUS SYSTEM > N05 PSYCHOLEPTICS > N05C HYPNOTICS AND SEDATIVES > N05CA Barbiturates, plain > N05CA02 Amobarbital
Drug groups > Neuropsychiatric agent > DG01837  Barbiturate sedative-hypnotics > DG00916  Amobarbital
Drug groups > Neuropsychiatric agent > DG01567  GABA-A receptor agonist > DG00916  Amobarbital
Drug groups > Metabolizing enzyme inducer > DG02853  CYP3A/CYP3A4 inducer > DG00916  Amobarbital
Target-based classification of drugs > Ion channels > Ligand-gated ion channels > GABA (ionotropic) > GABR
Drugs listed in the Japanese Pharmacopoeia > Chemicals
Drug metabolizing enzymes and transporters [br08309.html] > Drug metabolizing enzymes
Narcotics and psychotropics in Japan [br08308.html] > Psychotropics by Cabinet order Article 3 (78 substances)

Comment
Barbiturates
Same as: C07536
ATC code: N05CA02
Chemical structure group: DG00916

Cross-references
CAS: 57-43-2
PubChem: 7847621
LigandBox: D00555
NIKKAJI: J1.381A
